P1,P6-Bis(5'-adenosyl)hexaphosphate (cpd21423) in ModelSEED biochemistry

formula C20H24N10O25P6, charge -6, mass 996.0; SMILES Nc1ncnc2c1ncn2[C@@H]1O[C@H](COP(=O)([O-])OP(=O)([O-])OP(=O)([O-])OP(=O)([O-])OP(=O)([O-])OP(=O)([O-])OC[C@H]2O[C@@H](n3cnc4c(N)ncnc43)[C@H](O)[C@@H]2O)[C@@H](O)[C@H]1O; InChIKey PZCFFCOJNXGTIM-XPWFQUROSA-H

Synonyms: 5',5'''-diadenosine hexaphosphate; bis(5'-adenosyl) hexaphosphate; Ap6A; AppppppA; P(1),P(6)-bis(5'-adenosyl) hexaphosphate; P(1),P(6)-bis(5'-adenosyl)hexaphosphate; P(1),P(6)-di(adenosine-5'-)hexaphosphate; P1,P6-di(adenosine-5')-hexaphosphate

KEGG C20190; MetaCyc CPD-11932; ChEBI 63740

Consumed in:
- H2O + P1,P6-Bis(5'-adenosyl)hexaphosphate => 2 ATP + 2 H+ (rxn16718, EC 3.6.1.61)
- H2O + P1,P6-Bis(5'-adenosyl)hexaphosphate => AMP + 2 H+ + Adenosine 5'-pentaphosphate (rxn16719, EC 3.6.1.60)
- H2O + P1,P6-Bis(5'-adenosyl)hexaphosphate => ADP + 2 H+ + Adenosine tetraphosphate (rxn53198)